Relations of Homo sapiens UBQLN4 in Comparative Toxicogenomics Database, through Pathway Commons
Gene-to-gene relations here were derived automatically, often by joining two papers through a shared chemical. They need not mean that one gene acts on the other.

UBQLN4 has its expression controlled by FGF2 [PMID 37664457].
UBQLN4 has its state changed by OGA.
UBQLN4 is affected by (-)-epigallocatechin 3-gallate [PMID 22079256]; 17beta-estradiol [PMID 22574217, 23019147]; Arsenic [PMID 25304211]; Cuprizon [PMID 34122009]; Resveratrol [PMID 23557933]; aflatoxin B1 [PMID 30157460]; aristolochic acid A [PMID 33212167]; caffeine [PMID 35688186]; cyclosporin A [PMID 27989131]; dicrotophos [PMID 28302478]; enzyme inhibitor [PMID 23301498]; formaldehyde [PMID 23649840]; genistein [PMID 23019147]; haloperidol [PMID 34122009]; ivermectin [PMID 32959892]; potassium chromate [PMID 22079256]; sunitinib [PMID 31533062].